Reaction: Diacylglycerol(plasmodium,C18:1,C18:1) + Mannosyl,phosphoethanolaminyl,trimannosyl-glucosaminyl-acylphosphatidyl inositol(plasmodium,C18:0,C18:1,C16:0) = Tetramannosyl-glucosaminyl-acylphosphatidyl inositol(plasmodium,C18:0,C18:1,C16:0) + Phosphatidyl ethanolamine(plasmodium,C18:1,C18:1)
Not balanced or not checked.
Compounds:
- Diacylglycerol(plasmodium,C18:1,C18:1) (MNXM1092775; biggM:dag_pf_18_1_18_1)
- Mannosyl,phosphoethanolaminyl,trimannosyl-glucosaminyl-acylphosphatidyl inositol(plasmodium,C18:0,C18:1,C16:0) (MNXM1093354; biggM:mem3gacpail_pf_18_0_18_1_16_0)
- Tetramannosyl-glucosaminyl-acylphosphatidyl inositol(plasmodium,C18:0,C18:1,C16:0) (MNXM1093329; biggM:m4gacpail_pf_18_0_18_1_16_0)
- Phosphatidyl ethanolamine(plasmodium,C18:1,C18:1) (MNXM1093925; biggM:pe_pf_18_1_18_1)

The same reaction in each source database:
- BiGG: Diacylglycerol(plasmodium,C18:1,C18:1) + Mannosyl,phosphoethanolaminyl,trimannosyl-glucosaminyl-acylphosphatidyl inositol(plasmodium,C18:0,C18:1,C16:0) = Phosphatidyl ethanolamine(plasmodium,C18:1,C18:1) + Tetramannosyl-glucosaminyl-acylphosphatidyl inositol(plasmodium,C18:0,C18:1,C16:0)

Names: H4phosphoethanolaminyltransferase,endoplasmicreticulum

Source identifiers: BiGG H4ET4er_18_1_18_1
MetaNetX MNXR157997
